Organism: Homo sapiens
Source: UniProt tissue, tissue

Members (5):
1. AZGP1, DCD, KLK14, KRT17, SLURP1

Category: Sweat